Organism: Homo sapiens
Source: CORUM
Cell line: AR-Alien complex
Purification: two hybrid; coimmunoprecipitation; gst pull down; chromatin immunoprecipitation assay
Reference: PMID 17356171

Subunits (2):
- AR (androgen receptor): Androgen receptor
- COPS2 (COP9 signalosome subunit 2): COP9 signalosome complex subunit 2

Complex: AR-COPS2 complex
COPS2 interacts with the androgen receptor (AR) in the presence of AR antagonist cyproterone acetate (CPA), but only slightly with AR agonist Metribolone (R1881).
Functions: nucleus; regulation of DNA-templated transcription; cellular response to hormone stimulus
Disease: Stable expression of COPS2 (Alien) in LNCaP cells inhibits both endogenous prostate-specific antigen expression and proliferation of these cells in the presence of the AR antagonist cyproterone acetate but not in the presence of an AR agonist.
Drugs: Using co-immunoprecipitation experiments in LNCaP cells, it was shown that (the non-FDA approved drug) Metribolone (R1881) slightly increases the formation of the AR-COPS2 complex (PMID: 17356171). Metribolone did not affect the protein complex activity, whereas (the non-FDA approved drug) cyproterone acetate acts as androgen receptor co-repressor.
